MMP12 (Homo sapiens): relations recorded in Comparative Toxicogenomics Database
Gene-to-gene relations here were derived automatically, often by joining two papers through a shared chemical. They need not mean that one gene acts on the other.

MMP12 has its expression controlled by ESR2 [PMID 14699072, 19059307]; IL1B.
MMP12 has its state changed by CYP2C19 [PMID 30204913, 30500380]; CYP3A4 [PMID 30204913, 30500380]; GCLC [PMID 18556457, 30572105]; MPO [PMID 26262998, 30204913]; SLC39A8 [PMID 18556457, 30572105]; SMOX [PMID 23707493, 30204913]; SP1 [PMID 18556457, 30572105].
MMP12 is affected by 17beta-estradiol [PMID 14699072]; 2,3,7,8-tetrachlorodibenzodioxine [PMID 15531779, 18606429, 19372248, 20959002, 21215274, 21441140 and 2 more]; 2-(2-amino-3-methoxyphenyl)chromen-4-one [PMID 16359550]; 6alpha-methylprednisolone [PMID 19192274]; Arsenic Trioxide [PMID 19128835]; BKM120 [PMID 36139627]; CGP 52608 [PMID 28238834]; Carbon [PMID 26880698]; LY294002 [PMID 16359550]; N(alpha)-methyl-L-tryptophan [PMID 31054353]; N-Nitrosopyrrolidine [PMID 32234424]; O-methyleugenol [PMID 32234424]; S-(1,2-dichlorovinyl)-L-cysteine [PMID 35811015]; acetohydroxamic acid; acrolein [PMID 30204913]; aflatoxin B1 [PMID 22100608, 23630614, 25378103]; anthra[1,9-cd]pyrazol-6(2H)-one [PMID 16359550]; azathioprine [PMID 19192274]; benzo[a]pyrene [PMID 22228805, 27901495, 32234424]; cadmium dichloride [PMID 30572105]; calcitriol [PMID 21592394]; copper(II) sulfate [PMID 19549813]; cyclosporin A [PMID 20106945, 27989131]; cysteamine [PMID 22532830]; dexamethasone [PMID 16359550].
MMP12 is affected by diclofenac [PMID 19192274]; diuron [PMID 21551480, 35967413]; doxorubicin [PMID 29803840]; fenbuconazole [PMID 15942997]; formaldehyde [PMID 27905399]; malathion [PMID 37047231]; methotrexate [PMID 19192274]; methylisothiazolinone [PMID 31629900]; nickel atom [PMID 14575637, 25583101]; octadecanoic acid [PMID 32347412]; perfluorodecanoic acid [PMID 32916415]; prednisolone [PMID 19192274]; quercetin [PMID 21632981]; raloxifene hydrochloride [PMID 14699072, 19059307]; simvastatin [PMID 17428261]; sotorasib [PMID 36139627]; tamoxifen [PMID 19059307]; testosterone [PMID 21592394]; trametinib [PMID 36139627]; trichostatin A [PMID 14575637]; wortmannin [PMID 16359550].
MMP12 is in a complex with RORA.